Organism: Escherichia coli K-12 MG1655
EC: 1.8.1.7
Location: Cytoplasm
General function: Involved in oxidoreductase activity
Specific function: Maintains high levels of reduced glutathione in the cytosol

Reactions:
Oxidized glutathione + Hydrogen ion + NADPH + Glutathione disulfide => NADP + 2 Glutathione

Metabolites:
Glutathione; Glutathione disulfide; Hydrogen ion; NAD; NADH; NADP; NADPH

Gene Ontology:
Component: cell part; cytoplasm; intracellular part
Function: adenyl nucleotide binding; binding; catalytic activity; disulfide oxidoreductase activity; FAD or FADH2 binding; glutathione disulfide oxidoreductase activity; glutathione-disulfide reductase activity; NADP or NADPH binding; nucleoside binding; nucleotide binding; oxidoreductase activity; oxidoreductase activity, acting on a sulfur group of donors; peptide disulfide oxidoreductase activity; purine nucleoside binding
Process: cell redox homeostasis; cellular homeostasis; cellular metabolic process; cellular process; glutathione metabolic process; metabolic process; oxidation reduction; peptide metabolic process

References:
PMID 9278503, PMID 2006135, PMID 3521741, PMID 16738553, PMID 8061609, PMID 8041620

Protein: Glutathione reductase (gor, b3500, UniProt P06715); also called GR, GRase